XIAP (X-linked inhibitor of apoptosis)
Signalling relations curated in SPIKE. Organism: Homo sapiens.

Member of: IAP-fam (family)
Upstream: DIABLO inhibits (-) XIAP by physical interaction [Verhagen 2000, PMID 10929712]
Upstream: HTRA2 inhibits (-) XIAP by physical interaction [Hegde 2002, PMID 11606597] [van Loo 2002, PMID 11803371] [Verhagen 2002, PMID 11604410]
Upstream: EIF4G2 activates (+) XIAP by translational regulation [Henis-Korenblit 2002, PMID 11943866]
Upstream: AKT1 activates (+) XIAP by phosphorylation [Dan 2004, PMID 14645242]
Upstream: XAF1 inhibits (-) XIAP by physical interaction [Chawla-Sarkar 2003, PMID 12766484]
Upstream: CASP3 inhibits (-) XIAP by protein degradation [Jin 2005, PMID 15725726]
Downstream: XIAP inhibits (-) CASP3 by ubiquitination [Silke 2002, PMID 11927604] [Suzuki 2001, PMID 11447297] [Takahashi 1998, PMID 9525868] [Deveraux 1997, PMID 9230442]
Downstream: XIAP inhibits (-) CASP9 by physical interaction [Salvesen GS 2002, PMID 12042762] [Richter 2001, PMID 11390657] [Silke 2002, PMID 11927604]
Downstream: XIAP inhibits (-) CASP7 by physical interaction [Deveraux 1997, PMID 9230442] [Suzuki 2001, PMID 11359776] [Takahashi 1998, PMID 9525868]
Interacts with: UBE2D2 (Y2H) [PMID 19549727]; UBE2D3 (Y2H) [PMID 19549727]; UBE2D4 (Y2H) [PMID 19549727]; ZMYND10 (Y2H) [PMID 19549727]; UBE2V2 (Y2H) [PMID 19549727]; TRAF6 (IP) [PMID 16189514]; TBK1 (Y2H) [PMID 16887178, 17145710]; CASP9 (IP) [PMID 11242052, 11801603, 16189514]; MAGED1 (IP) [PMID 11546791, 16713569]; UBE2E1 [PMID 19549727]; GSPT1 (IP) [PMID 16713569]; XIAP (Y2H) [PMID 16189514]; XIAP (Y2H) [PMID 16189514]; NTAQ1 (Y2H) [PMID 16189514, 17145710]; CASP3 (IP) [PMID 9525868, 16189514]; UBE2L6 (Y2H) [PMID 19549727]; HTRA2 (IP) [PMID 11602612, 16713569]; NOTCH1 (IP) [PMID 17318174]; STRADB (IP) [PMID 16189514]; DIABLO (IP) [PMID 10929712, 11801603, 16189514]; STARD13 (Y2H) [PMID 16189514]; UBC (IP) [PMID 17318174]; DYNLL2 (IP) [PMID 16189514]; CASP7 (IP) [PMID 9525868, 16189514]; UBE2D1 (Y2H) [PMID 17318174, 19549727]
Interacts with: UBE2V1 (Y2H) [PMID 19549727]